Organism: Mus musculus
Source: miRTarBase
Content: experimentally tested microRNA to target interactions; genes are those of the organism named

Weak evidence from HITS-CLIP聽, PMID 24038734 (2):
Nanos1, Slc35e2

microRNA: hsa-miR-3622a-5p
